L-proline biosynthesis in Cupriavidus metallidurans (strain ATCC 43123 / DSM 2839 / NBRC 102507 / CH34) (Ralstonia metallidurans)

Class: Amino-acid biosynthesis

Sub-pathway: L-glutamate 5-semialdehyde from L-glutamate
Step 1 of 2: Glutamate 5-kinase, gene proB (Rmet_3103), UniProt Q1LIQ1, EC 2.7.2.11
  L-glutamate + ATP = L-glutamyl 5-phosphate + ADP [RHEA:14877]
  Location: Cytoplasm
  Evidence for the pathway: by sequence model
Step 2 of 2: Gamma-glutamyl phosphate reductase, gene proA (Rmet_2970), UniProt Q1LJ33, EC 1.2.1.41
  L-glutamate 5-semialdehyde + phosphate + NADP(+) = L-glutamyl 5-phosphate + NADPH + H(+) [RHEA:19541]
  Location: Cytoplasm
  Function: Catalyzes the NADPH-dependent reduction of L-glutamate 5-phosphate into L-glutamate 5-semialdehyde and phosphate. The product spontaneously undergoes cyclization to form 1-pyrroline-5-carboxylate.
  Evidence for the pathway: by sequence model
